ELOVL5: innate immunity interactions
Curated in InnateDB. Organism: Homo sapiens.

- LYL1 interacts with ELOVL5 (physical association; ELOVL5 dna). chromatin immunoprecipitation array, lymphocyte, chronic myeloid leukemia cell line, PMID 18160048